MICOS10-NBL1 (Homo sapiens): relations recorded in Comparative Toxicogenomics Database

MICOS10-NBL1 is affected by 2-palmitoylglycerol [PMID 37199045]; lead(0) [PMID 28903495]; sodium arsenite [PMID 28595984].